Target: Plasmodium falciparum 1-deoxy-D-xylulose 5-phosphate reductoisomerase
Class: protein
Family: Isoprenoid biosynthesis enzymes

Ligands:
- fosmidomycin (pIC50 6.5; plasmodium falciparum dd2; [3H]-hypoxanthine incorporation assay; PMID 10477522)
- fosmidomycin (pIC50 6.4; plasmodium falciparum a2; [3H]-hypoxanthine incorporation assay; PMID 10477522)
- fosmidomycin (pIC50 6.5; plasmodium falciparum hb3; [3H]-hypoxanthine incorporation assay; PMID 10477522)